microRNA: hsa-miR-4724-5p
Species: Mus musculus
Database: miRTarBase
Content: experimentally tested microRNA to target interactions; genes are those of the organism named

Weak evidence from HITS-CLIP聽, PMID 24038734 (1):
- Tgfbr3 (transforming growth factor, beta receptor III)
